ANAPC1 (Homo sapiens): relations recorded in PhosphoSitePlus

ANAPC1 has its phosphorylation controlled by CDK1 [PMID 14657031, 15302935, 16565220, 16964243, 17001009, 18220336 and 53 more]; PLK1 [PMID 14657031, 15302935, 16565220, 16964243, 18220336, 18420821 and 52 more].
ANAPC1 has its state changed by CDK1 [PMID 11859075, 14657031, 15302935, 16565220, 16964243, 17001009 and 54 more]; PLK1 [PMID 11859075, 14657031, 15302935, 16565220, 16964243, 18220336 and 53 more].